SIA1 (SGD:S000005663)
GO-CAM causal activity model. Organism: Saccharomyces cerevisiae S288C.

Annotated activities:
- SIA1 acts in proton transmembrane transport [mutant phenotype: PMID 9450541]
- SIA1 has no recorded molecular function [no data found: GO_REF:0000015]
Other statements:
- SIA1 has no recorded location [no data found: GO_REF:0000015]